a ganglioside GM1b + 3'-phosphoadenylyl sulfate = an 8-O-sulfo-ganglioside GM1b + adenosine 3',5'-bisphosphate + H(+)
Rhea reaction RHEA:74843

Left side:
- a ganglioside GM1b [α-N-acetylneuraminosyl-(2→3)-β-D-galactosyl-(1→3)-N-acetyl-β-D-galactosaminyl-(1→4)-β-D-galactosyl-(1→4)-β-D-glucosyl-(1↔1')-ceramide(1−)]: CHEBI:90151; formula C41H66N3O31R2, charge -1; SMILES [1*][C@@H](O)[C@H](CO[C@@H]1O[C@H](CO)[C@@H](O[C@@H]2O[C@H](CO)[C@H](O[C@@H]3O[C@H](CO)[C@H](O)[C@H](O[C@@H]4O[C@H](CO)[C@H](O)[C@H](O[C@]5(C(=O)[O-])C[C@H](O)[C@@H](NC(C)=O)[C@H]([C@H](O)[C@H](O)CO)O5)[C@H]4O)[C@H]3NC(C)=O)[C@H](O)[C@H]2O)[C@H](O)[C@H]1O)NC([2*])=O
- 3'-phosphoadenylyl sulfate [3'-phosphonato-5'-adenylyl sulfate(4−)]: CHEBI:58339; formula C10H11N5O13P2S, charge -4; SMILES Nc1ncnc2c1ncn2[C@@H]1O[C@H](COP(=O)([O-])OS(=O)(=O)[O-])[C@@H](OP(=O)([O-])[O-])[C@H]1O
Right side:
- an 8-O-sulfo-ganglioside GM1b [8-O-sulfo-α-N-acetylneuraminosyl-(2→3)-β-D-galactosyl-(1→3)-N-acetyl-β-D-galactosaminyl-(1→4)-β-D-galactosyl-(1→4)-β-D-glucosyl-(1↔1')-ceramide(2−)]: CHEBI:194084; formula C41H65N3O34SR2, charge -2; SMILES [1*][C@@H](O)[C@H](CO[C@@H]1O[C@H](CO)[C@@H](O[C@@H]2O[C@H](CO)[C@H](O[C@@H]3O[C@H](CO)[C@H](O)[C@H](O[C@@H]4O[C@H](CO)[C@H](O)[C@H](O[C@]5(C(=O)[O-])C[C@H](O)[C@@H](NC(C)=O)[C@H]([C@H](O)[C@@H](CO)OS(=O)(=O)[O-])O5)[C@H]4O)[C@H]3NC(C)=O)[C@H](O)[C@H]2O)[C@H](O)[C@H]1O)NC([2*])=O
- adenosine 3',5'-bisphosphate [adenosine 3',5'-bismonophosphate(4−)]: CHEBI:58343; formula C10H11N5O10P2, charge -4; SMILES Nc1ncnc2c1ncn2[C@@H]1O[C@H](COP(=O)([O-])[O-])[C@@H](OP(=O)([O-])[O-])[C@H]1O
- H(+) [hydron]: CHEBI:15378; formula H, charge 1; SMILES [H+]
Reaction SMILES (left to right): [1*][C@@H](O)[C@H](CO[C@@H]1O[C@H](CO)[C@@H](O[C@@H]2O[C@H](CO)[C@H](O[C@@H]3O[C@H](CO)[C@H](O)[C@H](O[C@@H]4O[C@H](CO)[C@H](O)[C@H](O[C@]5(C(=O)[O-])C[C@H](O)[C@@H](NC(C)=O)[C@]([H])([C@H](O)[C@H](O)CO)O5)[C@H]4O)[C@H]3NC(C)=O)[C@H](O)[C@H]2O)[C@H](O)[C@H]1O)NC([2*])=O.NC1=NC=NC2=C1N=CN2[C@@H]1O[C@H](COP(=O)([O-])OS(=O)(=O)[O-])[C@@H](OP(=O)([O-])[O-])[C@H]1O>>[1*][C@@H](O)[C@H](CO[C@@H]1O[C@H](CO)[C@@H](O[C@@H]2O[C@H](CO)[C@H](O[C@@H]3O[C@H](CO)[C@H](O)[C@H](O[C@@H]4O[C@H](CO)[C@H](O)[C@H](O[C@]5(C(=O)[O-])C[C@H](O)[C@@H](NC(C)=O)[C@]([H])([C@H](O)[C@@H](CO)OS(=O)(=O)[O-])O5)[C@H]4O)[C@H]3NC(C)=O)[C@H](O)[C@H]2O)[C@H](O)[C@H]1O)NC([2*])=O.NC1=NC=NC2=C1N=CN2[C@@H]1O[C@H](COP(=O)([O-])[O-])[C@@H](OP(=O)([O-])[O-])[C@H]1O.[H+]
Status: approved, chemically balanced.

Enzymes curated in Swiss-Prot (3 proteins, 3 organisms):
- Mus musculus (Mouse): Wscd1, Sialate:O-sulfotransferase 1 (Q80XH4; physiological direction left-to-right; experimental; PMID:35864127)
- Homo sapiens (Human): WSCD1, Sialate:O-sulfotransferase 1 (Q658N2; physiological direction left-to-right; by similarity)
- Rattus norvegicus (Rat): Wscd1, Sialate:O-sulfotransferase 1 (Q505J3; physiological direction left-to-right; by similarity)

Literature: PMID:35864127
